Pathway figure: New strategies for targeting kinase networks in cancer
Paper: New strategies for targeting kinase networks in cancer. Ali E. Yesilkanal, et al. J Biol Chem. 2021 Oct;297(4):101128. PMC8449055, F2
Candidate Homo sapiens genes, from OCR of the figure and alias matching: DDR1, AXL, BRAF, EGFR

Caption: Mechanisms of drug resistance in cancers. Oncogenic signaling pathways are composed of receptors (growth factor receptors such as receptor tyrosine kinases, “RTK”s, cytokine receptors, or G-protein-coupled receptors), kinases (“K”), effectors (“E”, e.g., transcription factors) that regulate oncogenic gene expression. Resistance to an inhibitor targeting an oncogenic kinase (indicated by the green blunt-end line targeting K1) can develop by () amplification or constitutively activating mutation of upstream receptors that ultimately increase downstream oncogenic signaling and output (indicated by multiple arrows) (), mutational changes in K1 that makes it resistant to drug binding, or activation of other isoforms of K1 (K1′) that are unaffected by the inhibitor (), activation of parallel pathways (such as K4/K5 signaling) that can be triggered by the same receptor but bypass the initial pathway (K1/K2/K3) targeted by the drug, or () activation of independent pathways that are unaffected by the drug and can achieve similar oncogenic phenotype (RTK2/K6 signaling).
